isopropyl methylphosphonic acid
Rattus norvegicus, Comparative Toxicogenomics Database, MeSH C048760

Isopropyl methylphosphonic acid analog results in decreased activity of protein:
- Ache (PMID 26965078)

Effects on cell and tissue processes:
- isopropyl methylphosphonic acid analog results in decreased cholinesterase activity, in Brain (PMID 27387540)
- Oximes inhibits the reaction [isopropyl methylphosphonic acid analog results in decreased cholinesterase activity], in Brain (PMID 27387540)
